p-nitrophenol glucuronide
Homo sapiens, Comparative Toxicogenomics Database, MeSH C049288

Interactions in context:
- UGT2B15 protein results in increased abundance of p-nitrophenol glucuronide (PMID 7835232)
